PYCARD: innate immunity interactions
Curated in InnateDB. Organism: Homo sapiens.

NLRC5 physically associates with PYCARD (ASC) (physical association). coimmunoprecipitation, monocyte, peripheral blood, PMID 21191067
NLRP3 and PYCARD physically associate with DHX33 (physical association). anti bait coimmunoprecipitation, monocyte, peripheral blood, PMID 23871209
PYCARD physically associates with DDX58 (physical association). anti bait coimmunoprecipitation, epithelial cell, bronchial epithelial cell line, PMID 23592984
PYCARD, CASP1, PANX1 and P2RX7 physically associate with NLRP2 (physical association). anti bait coimmunoprecipitation, astrocyte of the cerebral cortex, PMID 23625868